GDAP1: innate immunity interactions
Curated in InnateDB. Organism: Homo sapiens.

SUZ12 physically associates with GDAP1 (physical association). anti bait coimmunoprecipitation, epithelial cell, prostate gland, PMID 24457600